Complex: Respiratory chain complex I (subcomplex I alpha), mitochondrial
Species: Bos taurus
Database: CORUM
Description: Complex I is the first multiprotein complex of the OXPHOS system and participates in the formation of a proton gradient across the inner mitochondrial membrane coupled to transfer of electrons from NADH to ubiquinone.
Synonyms: NADH:ubiqinone dehydrogenase (EC 1.6.5.3) subcomplex I alpha
Functions: hydrogen transport; respiratory electron transport chain; mitochondrial inner membrane; oxidative phosphorylation; aerobic respiration
Cell line: heart muscle
Purification: chromatography technologies; molecular sieving; cosedimentation through density gradients
Reference: PMID 12644575

Subunits (25):
- ND6 (NADH dehydrogenase subunit 6): NADH-ubiquinone oxidoreductase chain 6
- NDUFA1 (NADH:ubiquinone oxidoreductase subunit A1): NADH dehydrogenase [ubiquinone] 1 alpha subcomplex subunit 1
- NDUFA10 (NADH:ubiquinone oxidoreductase subunit A10): NADH dehydrogenase [ubiquinone] 1 alpha subcomplex subunit 10, mitochondrial
- NDUFA11 (NADH:ubiquinone oxidoreductase subunit A11): NADH dehydrogenase [ubiquinone] 1 alpha subcomplex subunit 11
- NDUFA12 (NADH:ubiquinone oxidoreductase subunit A12): NADH dehydrogenase [ubiquinone] 1 alpha subcomplex subunit 12
- NDUFA13 (NADH:ubiquinone oxidoreductase subunit A13): NADH dehydrogenase [ubiquinone] 1 alpha subcomplex subunit 13
- NDUFA2 (NADH:ubiquinone oxidoreductase subunit A2): NADH dehydrogenase [ubiquinone] 1 alpha subcomplex subunit 2
- NDUFA3 (NADH:ubiquinone oxidoreductase subunit A3): NADH dehydrogenase [ubiquinone] 1 alpha subcomplex subunit 3
- NDUFA5 (NADH:ubiquinone oxidoreductase subunit A5): NADH dehydrogenase [ubiquinone] 1 alpha subcomplex subunit 5
- NDUFA6 (NADH:ubiquinone oxidoreductase subunit A6): NADH dehydrogenase [ubiquinone] 1 alpha subcomplex subunit 6
- NDUFA7 (NADH:ubiquinone oxidoreductase subunit A7): NADH dehydrogenase [ubiquinone] 1 alpha subcomplex subunit 7
- NDUFA8 (NADH:ubiquinone oxidoreductase subunit A8): NADH dehydrogenase [ubiquinone] 1 alpha subcomplex subunit 8
- NDUFA9 (NADH:ubiquinone oxidoreductase subunit A9): NADH dehydrogenase [ubiquinone] 1 alpha subcomplex subunit 9, mitochondrial
- NDUFAB1 (NADH:ubiquinone oxidoreductase subunit AB1): Acyl carrier protein, mitochondrial
- NDUFB4 (NADH:ubiquinone oxidoreductase subunit B4): NADH dehydrogenase [ubiquinone] 1 beta subcomplex subunit 4
- NDUFB7 (NADH:ubiquinone oxidoreductase subunit B7): NADH dehydrogenase [ubiquinone] 1 beta subcomplex subunit 7
- NDUFS1 (NADH:ubiquinone oxidoreductase core subunit S1): NADH-ubiquinone oxidoreductase 75 kDa subunit, mitochondrial
- NDUFS2 (NADH:ubiquinone oxidoreductase core subunit S2): NADH dehydrogenase [ubiquinone] iron-sulfur protein 2, mitochondrial
- NDUFS3 (NADH:ubiquinone oxidoreductase core subunit S3): NADH dehydrogenase [ubiquinone] iron-sulfur protein 3, mitochondrial
- NDUFS6 (NADH:ubiquinone oxidoreductase subunit S6): NADH dehydrogenase [ubiquinone] iron-sulfur protein 6, mitochondrial
- NDUFS7 (NADH:ubiquinone oxidoreductase core subunit S7): NADH dehydrogenase [ubiquinone] iron-sulfur protein 7, mitochondrial
- NDUFS8 (NADH:ubiquinone oxidoreductase core subunit S8): NADH dehydrogenase [ubiquinone] iron-sulfur protein 8, mitochondrial
- NDUFV1 (NADH:ubiquinone oxidoreductase core subunit V1): NADH dehydrogenase [ubiquinone] flavoprotein 1, mitochondrial
- NDUFV2 (NADH:ubiquinone oxidoreductase core subunit V2): NADH dehydrogenase [ubiquinone] flavoprotein 2, mitochondrial
- NDUFV3 (NADH:ubiquinone oxidoreductase subunit V3): NADH dehydrogenase [ubiquinone] flavoprotein 3, mitochondrial
